INSIG1 (insulin induced gene 1)
Homo sapiens, PhosphoSitePlus regulatory sites

Protein type: Membrane protein, integral; Membrane protein, multi-pass
UniProt: O15503

Modified sites with a known effect (4):
- K156 ubiquitylation: SHLGEPHkFKREWAS | domain INSIG | function: protein degradation | note: INSIG1 is degraded more rapidly than INSIG2 which controlled by serine residues flanking the ubiquitination sites in both proteins. | PMID 16399501; 16549805
- K158 ubiquitylation: LGEPHKFkREWASVM | domain INSIG | function: protein degradation | note: INSIG1 is degraded more rapidly than INSIG2 which controlled by serine residues flanking the ubiquitination sites in both proteins. | PMID 16399501; 16549805
- S207 phosphorylation: LWWTFDRsRSGLGLG | domain INSIG | function: activity, induced; protein degradation; molecular association, regulation | process: carcinogenesis, induced; cell growth, induced; apoptosis, inhibited; transcription, induced | protein binding: SCAP (induced) | PMID 32322062; 33842305
- T222 phosphorylation: ITIAFLAtLITQFLV | domain INSIG; TM | function: activity, induced; protein stabilization; molecular association, regulation | protein binding: AMFR (disrupted) | note: inhibits SREBP-1c cleavage processing and lipogenic gene expression | PMID 30733434
